MNXR104115: Ribulose-5-P Synthetase

Reaction: formaldehyde + D-ribulose 5-phosphate = Arabino-3-hexulose-6-P
Not balanced or not checked.

The same reaction in each source database:
- BiGG RU5PS (Ribulose-5-P Synthetase): Arabino-3-hexulose-6-P = Formaldehyde + D-Ribulose 5-phosphate
